EC 4.1.3.27: anthranilate synthase (BRENDA) (part 1 of 4)
Reaction: chorismate + L-glutamine = anthranilate + pyruvate + L-glutamate
Class: Lyases > Carbon-carbon lyases > Oxo-acid-lyases
Synonyms: ANTA synthase, anthranilate synthase, anthranilate synthase a1, anthranilate synthase alpha 1, anthranilate synthase alpha 2, anthranilate synthase alpha2, anthranilate synthase component I, anthranilate synthase-phosphoribosyltransferase, anthranilate synthetase, ASA, ASA1, ASA2, ASalpha, ASalphabeta, ASalphabeta-1, CaASA1, CaASA2, chorismate lyase, Glutamine amido-transferase, Glutamine amidotransferase, HvASa2, OASA, OASA1, OASA1D, OASA2, PhnAB, PhnAB anthranilate synthase, synthase, anthranilate, synthetase, anthranilate, TrpDE, TrpE, TrpED
BRENDA pathways: tryptophan metabolism
KEGG pathways: Biosynthesis of secondary metabolites; Phenylalanine, tyrosine and tryptophan biosynthesis
MetaCyc pathways: 4-hydroxy-2(1H)-quinolone biosynthesis; L-tryptophan biosynthesis; acridone alkaloid biosynthesis

Protein in Serratia marcescens: studied in [Robb 1971, Zalkin 1971, Zalkin 1973, Tso 1980, Zalkin 1985, Payne 2005, Payne 2010, Svarcova 2015, Srivastava 2017]; trpE (P00897), trpD (P00500) [Spraggon 2001]
Reaction and mechanism in Serratia marcescens: chorismate + L-glutamine = anthranilate + pyruvate + L-glutamate (mechanism) [Spraggon 2001]
Natural substrates and products in Serratia marcescens: chorismate + L-glutamine -> anthranilate + pyruvate + L-glutamate (one subunit of the enzyme contains a chorismate binding site and catalyzes the formation of anthranilate via 2-amino-2-deoxyisochorismate. After the first step, the intermediate remains bound to the enzyme, where it is subsequently converted to anthranilate through the elimination of pyruvate) [Svarcova 2015]; chorismate + L-glutamine -> anthranilate + pyruvate + L-glutamate [Srivastava 2017]
Substrates and products in Serratia marcescens: chorismate + L-Gln -> anthranilate + pyruvate + L-glutamate [Robb 1971, Zalkin 1971, Zalkin 1973, Tso 1980, Zalkin 1985, Payne 2005]; chorismate + NH4+ -> ? [Robb 1971, Zalkin 1971, Zalkin 1985]; glutaminase activity [Zalkin 1971]; chorismate + L-glutamine -> anthranilate + pyruvate + L-glutamate [Payne 2010]
Metals and ions in Serratia marcescens: Mg2+ (required for activity) [Svarcova 2015]
Inhibitors (-) in Serratia marcescens: L-Trp (feedback inhibition) [Robb 1971]; PCMB [Robb 1971]; 6-diazo-5-oxo-L-norleucine (inhibition of Gln-dependent activity, no inactivation of NH4+-dependent activity) [Zalkin 1971]; iodoacetamide (inhibition of Gln-dependent activity, no inactivation of NH4+-dependent activity) [Zalkin 1971]; L-Trp [Zalkin 1971, Zalkin 1985]; (R)-3-(1-carboxy-ethoxy)benzoic acid [Payne 2005]; (S)-3-(1-carboxy-ethoxy)benzoic acid [Payne 2005]; 3-(1-carboxy-ethoxy)-4-hydroxymethyl benzoic acid [Payne 2005]; 3-(1-carboxy-ethoxy)-4-mercaptomethyl benzoic acid [Payne 2005]; 3-(1-carboxy-ethoxy)-4-methyl benzoic acid [Payne 2005]; 3-(1-carboxyethoxy)-4-hydroxybenzoic acid [Payne 2005, Svarcova 2015]; 3-(1-carboxyethoxy)-4-methoxybenzoic acid [Payne 2005, Svarcova 2015]; 4-amino-3-(1-carboxyethoxy)benzoic acid [Payne 2005, Svarcova 2015]; 4-aminomethyl-3-(1-carboxy-ethoxy)benzoate [Payne 2005]; 4-azidomethyl-3-(1-carboxy-ethoxy)benzoic acid [Payne 2005]; 1-(1-carboxy-ethyl)-2-oxo-1,2-dihydro-pyridine-4-carboxylate [Payne 2010]; 1-(1-carboxy-ethyl)-6-oxo-1,6-dihydro-pyridine-3-carboxylate [Payne 2010]; 1-(2-carboxy-allyl)-2-oxo-1,2-dihydro-pyridine-4-carboxylate [Payne 2010]; 1-(2-carboxy-allyl)-6-oxo-1,6-dihydro-pyridine-3-carboxylate [Payne 2010]; 1-carboxymethyl -6-oxo-1,6-dihydro-pyridine-3-carboxylate [Payne 2010]; 2-(1-carboxy-ethylamino)-isonicotinate [Payne 2010]; 2-(carboxymethyl-amino)-isonicotinate [Payne 2010]; (1R,4R,5S,6S)-4-[(1-carboxyethenyl)oxy]-5-hydroxy-7-oxabicyclo[4.1.0]hept-2-ene-2-carboxylic acid [Svarcova 2015]; (3R,4R)-3,4-dihydroxycyclohexa-1,5-diene-1-carboxylic acid [Svarcova 2015]; (3R,4R)-3-azido-4-hydroxycyclohexa-1,5-diene-1-carboxylic acid [Svarcova 2015]; (3R,4R)-3-[(1-carboxyethenyl)oxy]-4-hydroxy-6-methylidenecyclohex-1-ene-1-carboxylic acid [Svarcova 2015]; (3R,4R)-3-[(1-carboxyethenyl)oxy]-4-hydroxycyclohex-1-ene-1-carboxylic acid [Svarcova 2015]; (3S)-3-[(1-carboxyethenyl)oxy]cyclohepta-1,6-diene-1-carboxylic acid [Svarcova 2015]; (4R,5R)-5-(carboxymethoxy)-4-hydroxycyclohex-1-ene-1-carboxylic acid [Svarcova 2015]; (4R,5R)-5-[(1-carboxyethenyl)oxy]-4-hydroxycyclohex-1-ene-1-carboxylic acid [Svarcova 2015]; (4R,5R)-5-[(1R)-1-carboxyethoxy]-4-hydroxycyclohex-1-ene-1-carboxylic acid [Svarcova 2015]; (4R,5R)-5-[(1S)-1-carboxyethoxy]-4-hydroxycyclohex-1-ene-1-carboxylic acid [Svarcova 2015]; (4R,5R)-5-[(2-carboxyprop-2-en-1-yl)oxy]-4-hydroxycyclohex-1-ene-1-carboxylic acid [Svarcova 2015]; 1-(1-carboxyethyl)-2-oxo-1,2-dihydropyridine-4-carboxylic acid [Svarcova 2015]
Inhibitors (-) in Serratia marcescens: 1-(1-carboxyethyl)-6-oxo-1,6-dihydropyridine-3-carboxylic acid [Svarcova 2015]; 1-(2-carboxyprop-2-en-1-yl)-2-oxo-1,2-dihydropyridine-4-carboxylic acid [Svarcova 2015]; 1-(2-carboxyprop-2-en-1-yl)-6-oxo-1,6-dihydropyridine-3-carboxylic acid [Svarcova 2015]; 1-(carboxymethyl)-6-oxo-1,6-dihydropyridine-3-carboxylic acid [Svarcova 2015]; 2-amino-3-(1-carboxyethoxy)benzoic acid [Svarcova 2015]; 2-[(1-carboxyethyl)amino]pyridine-4-carboxylic acid [Svarcova 2015]; 2-[(carboxymethyl)amino]pyridine-4-carboxylic acid [Svarcova 2015]; 2-[[(1R,6R)-3-bromo-6-hydroxycyclohexa-2,4-dien-1-yl]oxy]prop-2-enoic acid [Svarcova 2015]; 3-(1-carboxyethoxy)-2-hydroxybenzoic acid [Svarcova 2015]; 3-(1-carboxyethoxy)-2-nitrobenzoic acid [Svarcova 2015]; 3-(1-carboxyethoxy)-4,5-dihydroxybenzoic acid [Svarcova 2015]; 3-(1-carboxyethoxy)-4-(hydroxymethyl)benzoic acid [Svarcova 2015]; 3-(1-carboxyethoxy)-4-(sulfanylmethyl)benzoic acid [Svarcova 2015]; 3-(1-carboxyethoxy)-4-methylbenzoic acid [Svarcova 2015]; 3-(1-carboxyethoxy)benzoic acid [Svarcova 2015]; 3-[(1-carboxyethenyl)oxy]-4,5-dihydroxybenzoic acid [Svarcova 2015]; 3-[(2-carboxyprop-2-en-1-yl)oxy]-4,5-dihydroxybenzoic acid [Svarcova 2015]; 4-(azidomethyl)-3-(1-carboxyethoxy)benzoic acid [Svarcova 2015]; 4-amino-3-[(1-carboxyethyl)amino]benzoic acid [Svarcova 2015]; [(3R,4R)-3-[(1-carboxyethenyl)oxy]-4-hydroxycyclohexa-1,5-dien-1-yl]phosphonate [Svarcova 2015]; [4-carboxy-2-(1-carboxyethoxy)phenyl]methanaminium [Svarcova 2015]; tryptophan [Srivastava 2017]
Ki in Serratia marcescens: 0.0019 mM for (S)-3-(1-carboxy-ethoxy)benzoic acid (pH 7.0, 25°C) [Payne 2005]; 0.0029 mM for 3-(1-carboxyethoxy)-4-hydroxybenzoic acid (pH 7.0, 25°C) [Payne 2005]; 0.0036 mM for (R)-3-(1-carboxy-ethoxy)benzoic acid (pH 7.0, 25°C) [Payne 2005]; 0.021 mM for 3-(1-carboxy-ethoxy)-4-mercaptomethyl benzoic acid (pH 7.0, 25°C) [Payne 2005]; 0.021 mM for 4-azidomethyl-3-(1-carboxy-ethoxy)benzoic acid (pH 7.0, 25°C) [Payne 2005]; 0.023 mM for 4-aminomethyl-3-(1-carboxy-ethoxy)benzoate (pH 7.0, 25°C) [Payne 2005]; 0.024 mM for 3-(1-carboxy-ethoxy)-4-hydroxymethyl benzoic acid (pH 7.0, 25°C) [Payne 2005]; 0.025 mM for 3-(1-carboxyethoxy)-4-methoxybenzoic acid (pH 7.0, 25°C) [Payne 2005]; 0.026 mM for 3-(1-carboxy-ethoxy)-4-methyl benzoic acid (pH 7.0, 25°C) [Payne 2005]; 0.043 mM for 4-amino-3-(1-carboxyethoxy)benzoic acid (pH 7.0, 25°C) [Payne 2005]; 0.0053 mM for 1-(1-carboxy-ethyl)-6-oxo-1,6-dihydro-pyridine-3-carboxylate (pH 7.0, 25°C) [Payne 2010]; 0.041 mM for 1-(1-carboxy-ethyl)-2-oxo-1,2-dihydro-pyridine-4-carboxylate (pH 7.0, 25°C) [Payne 2010]; 0.05 mM for 2-(1-carboxy-ethylamino)-isonicotinate (pH 7.0, 25°C) [Payne 2010]; 0.059 mM for 1-(2-carboxy-allyl)-2-oxo-1,2-dihydro-pyridine-4-carboxylate (pH 7.0, 25°C) [Payne 2010]; 0.094 mM for 2-(carboxymethyl-amino)-isonicotinate (pH 7.0, 25°C) [Payne 2010]; 0.1 mM for 1-carboxymethyl -6-oxo-1,6-dihydro-pyridine-3-carboxylate (pH 7.0, 25°C) [Payne 2010]; 0.12 mM for 1-(2-carboxy-allyl)-6-oxo-1,6-dihydro-pyridine-3-carboxylate (pH 7.0, 25°C) [Payne 2010]; 0.028 mM for 3-(1-carboxyethoxy)-4,5-dihydroxybenzoic acid (pH and temperature not specified in the publication) [Svarcova 2015]; 0.03 mM for 3-(1-carboxyethoxy)-4-hydroxybenzoic acid (pH and temperature not specified in the publication) [Svarcova 2015]; 0.03 mM for (3S)-3-[(1-carboxyethenyl)oxy]cyclohepta-1,6-diene-1-carboxylic acid (pH and temperature not specified in the publication) [Svarcova 2015]; 0.09 mM for 3-[(2-carboxyprop-2-en-1-yl)oxy]-4,5-dihydroxybenzoic acid (pH and temperature not specified in the publication) [Svarcova 2015]; 0.23 mM for 3-[(1-carboxyethenyl)oxy]-4,5-dihydroxybenzoic acid (pH and temperature not specified in the publication) [Svarcova 2015]; 0.29 mM for (4R,5R)-5-[(1-carboxyethenyl)oxy]-4-hydroxycyclohex-1-ene-1-carboxylic acid (pH and temperature not specified in the publication) [Svarcova 2015]
KM in Serratia marcescens: 0.0031 mM for chorismate [Robb 1971]; 0.33 mM for Gln [Robb 1971]; 10 mM for NH4+ [Robb 1971]; 0.015 mM for chorismate (with NH4+ as cosubstrate) [Zalkin 1971]; 0.018 mM for chorismate (with Gln as cosubstrate) [Zalkin 1971]; 0.5 mM for Gln [Zalkin 1971, Zalkin 1985]; 5.9 mM for NH4+ [Zalkin 1971, Zalkin 1985]; 0.004 mM for chorismate [Zalkin 1985]; 0.0037 mM for chorismate (pH 7.0, 25°C) [Payne 2010]
kcat in Serratia marcescens: 5.6 s-1 for chorismate (pH 7.0, 25°C) [Payne 2010]
Specific activity in Serratia marcescens: 4.5 µmol/min/mg [Robb 1971]
Subunits in Serratia marcescens: tetramer (ASI, ASII, 2 * 21000 + 2 * 60000, SDS-PAGE) [Zalkin 1971, Zalkin 1973]; subunit ASI catalyzes NH4+-dependent synthesis of anthranilate. Gln is not a substrate for ASI. ASII provides Gln-amide transfer function [Zalkin 1985]; tetramer (2 * 20956 + 2 * 60000) [Zalkin 1985]
Molecular weight in Serratia marcescens: 140000 Da (sucrose density gradient centrifugation) [Robb 1971]; 150000 Da (gel filtration) [Robb 1971]; 21000 Da (ASI, ASII, 2 * 21000 + 2 * 60000, SDS-PAGE) [Zalkin 1971, Zalkin 1973]; 60000 Da (ASI, ASII, 2 * 21000 + 2 * 60000, SDS-PAGE) [Zalkin 1971, Zalkin 1973]; 141000 Da (sucrose density gradient centrifugation) [Zalkin 1971]; anthranilate synthetase component II has a MW of 21684 Da, determined by amino acid sequence analysis after separation of the two protein components [Tso 1980]; 20956 Da (2 * 20956 + 2 * 60000) [Zalkin 1985]; 60000 Da (2 * 20956 + 2 * 60000) [Zalkin 1985]
pH optimum in Serratia marcescens: 7.6 (Gln-dependent activity) [Robb 1971]; 8.5 (above pH 8.5) [Robb 1971]; 7.6 [Zalkin 1971, Zalkin 1985]; 8.5 [Zalkin 1971, Zalkin 1985]
pH range in Serratia marcescens: 6-8 (about 75% of maximal activity, Gln-dependent activity) [Robb 1971]
Storage in Serratia marcescens: 2°C or -10°C, activity declines to 3400 or 4000 units per mg and remains constant for several months [Zalkin 1971]
Crystal structure in Serratia marcescens: in complex with chorismate, glutamine and glutamate and in complex with L-tryptophan [Spraggon 2001]
Cloning in Serratia marcescens: TrpE subunit [Spraggon 2001]; His-tagged veresion expressed in Escherichia coli C41(DE3) [Payne 2010]
Purification in Serratia marcescens: immobilized metal ion affinity chromatography (Ni2+) [Payne 2010]
Names used in Serratia marcescens: anthranilate synthase [Payne 2010]

Protein in Oryza sativa: studied in [Yamada 2004, Kanno 2005, Matsuda 2005, Dubouzet 2007, Ishihara 2006, Hanafy 2006, Dubouzet 2013]; var. Donganbyeo, and mutant lines resistant to growth inhition by 5-methyltryptophan [Kim 2005]; cv. Nipponbare [Kanno 2004]
Natural substrates and products in Oryza sativa: chorismate + L-Gln -> anthranilate + pyruvate + L-glutamate (anthranilate synthase activity of mutant plants resistant to growth inhition by 5-methyltryptophan is 2.2fold to 3fold higher than that of the control. OASE2 is one of the key-regulating enzyme subunits in the tryptophan biosynthetic pathway) [Kim 2005]
Substrates and products in Oryza sativa: chorismate + L-Gln -> anthranilate + pyruvate + L-glutamate [Kim 2005, Kanno 2004, Dubouzet 2007, Ishihara 2006, Hanafy 2006]; chorismate + NH4+ -> anthranilate + pyruvate + H2O (alpha-subunits (OASA1 or OASA2) alone possess anthranilate synthase activity with NH4+) [Kanno 2004]; chorismate + NH4+ -> anthranilate + pyruvate + H2O [Kanno 2005]
Inhibitors (-) in Oryza sativa: L-Trp (feedback inhibition) [Kanno 2004]; L-Trp (feedback-inhibition, IC50: 0.0063 mM for wild-type enzyme, 0.0933 mM for mutant S126F, 0.0316 mM for mutant Y367A, 0.0749 mM for mutant A369L, 0.101 mM for mutant Y367A/L530D and 0.0583 mM for mutant A369L/L530D) [Kanno 2005]; DL-5-Methyltryptophan (no activity in the presence of 0.05 mM) [Ishihara 2006]; L-tryptophan (no activity in the presence of 0.05 mM) [Ishihara 2006]; 5-Methyltryptophan (79% inhibition at 0.05 mM) [Hanafy 2006]; L-tryptophan (75.8% inhibition at 0.05 mM) [Hanafy 2006]
Ki in Oryza sativa: 0.0053 mM for L-Trp (reconstituted enzyme OASA2-OASB1, cosubstrate: L-Gln) [Kanno 2004]; 0.0397 mM for L-Trp (reconstituted enzyme OASA1-OASB1, cosubstrate: L-Gln) [Kanno 2004]; 0.135 mM for L-Trp (reconstituted enzyme OASA1D(N323D)-OASB1, cosubstrate: L-Gln) [Kanno 2004]
IC50 in Oryza sativa: 0.0063 mM for L-Trp (feedback-inhibition, IC50: 0.0063 mM for wild-type enzyme, 0.0933 mM for mutant S126F, 0.0316 mM for mutant Y367A, 0.0749 mM for mutant A369L, 0.101 mM for mutant Y367A/L530D and 0.0583 mM for mutant A369L/L530D) [Kanno 2005]
KM in Oryza sativa: 0.00571 mM for chorismate (alpha-subunit OASA1, cosubstrate: NH4+) [Kanno 2004]; 0.00624 mM for chorismate (alpha-subunit OASA1D (N323D), cosubstrate: NH4+) [Kanno 2004]; 0.0634 mM for chorismate (reconstituted enzyme OASA1-OASB1, cosubstrate: NH4+) [Kanno 2004]; 0.0703 mM for chorismate (reconstituted enzyme OASA1D(N323D)-OASB1, cosubstrate: NH4+) [Kanno 2004]; 0.0828 mM for chorismate (alpha-subunit OASA2, cosubstrate: NH4+) [Kanno 2004]; 0.109 mM for chorismate (reconstituted enzyme OASA1D(N323D)-OASB1, cosubstrate: L-Gln) [Kanno 2004]; 0.121 mM for chorismate (reconstituted enzyme OASA1-OASB1, cosubstrate: L-Gln) [Kanno 2004]; 0.178 mM for chorismate (reconstituted enzyme OASA2-OASB1, cosubstrate: L-Gln) [Kanno 2004]; 0.239 mM for chorismate (reconstituted enzyme OASA2-OASB1, cosubstrate: NH4+) [Kanno 2004]; 0.039 mM for chorismate (pH 8.3, 32°C, A369L/L530D mutant anthranilate synthase alpha-subunit OASA2) [Kanno 2005]; 0.043 mM for chorismate (pH 8.3, 32°C, A369L mutant anthranilate synthase alpha-subunit OASA2) [Kanno 2005]; 0.043 mM for chorismate (pH 8.3, 32°C, wild-type enzyme, anthranilate synthase alpha-subunit OASA2) [Kanno 2005]; 0.049 mM for chorismate (pH 8.3, 32°C, S126F mutant anthranilate synthase alpha-subunit OASA2) [Kanno 2005]; 0.058 mM for chorismate (pH 8.3, 32°C, Y367A/L530D mutant anthranilate synthase alpha-subunit OASA2) [Kanno 2005]; 0.062 mM for chorismate (pH 8.3, 32°C, S126F/L530D mutant anthranilate synthase alpha-subunit OASA2) [Kanno 2005]; 0.076 mM for chorismate (pH 8.3, 32°C, Y367A mutant anthranilate synthase alpha-subunit OASA2) [Kanno 2005]
kcat in Oryza sativa: 0.0061 s-1 for chorismate (alpha-subunit OASA2, cosubstrate: NH4+) [Kanno 2004]; 0.0124 s-1 for chorismate (alpha-subunit OASA1D (N323D, cosubstrate: NH4+)) [Kanno 2004]; 0.0185 s-1 for chorismate (alpha-subunit OASA1, cosubstrate: NH4+) [Kanno 2004]; 0.079 s-1 for chorismate (reconstituted enzyme OASA2-OASB1, cosubstrate: NH4+) [Kanno 2004]; 0.228 s-1 for chorismate (reconstituted enzyme OASA1D(N323D)-OASB1, cosubstrate: NH4+) [Kanno 2004]; 0.24 s-1 for chorismate (reconstituted enzyme OASA2-OASB1, cosubstrate: L-Gln) [Kanno 2004]; 0.27 s-1 for chorismate (reconstituted enzyme OASA1-OASB1, cosubstrate: NH4+) [Kanno 2004]; 0.48 s-1 for chorismate (reconstituted enzyme OASA1D(N323D)-OASB1, cosubstrate: L-Gln) [Kanno 2004]; 0.58 s-1 for chorismate (reconstituted enzyme OASA1-OASB1, cosubstrate: L-Gln) [Kanno 2004]; 0.092 s-1 for chorismate (pH 8.3, 32°C, Y367A mutant anthranilate synthase alpha-subunit OASA2) [Kanno 2005]; 0.108 s-1 for chorismate (pH 8.3, 32°C, S126F mutant anthranilate synthase alpha-subunit OASA2) [Kanno 2005]; 0.22 s-1 for chorismate (pH 8.3, 32°C, A369L mutant anthranilate synthase alpha-subunit OASA2) [Kanno 2005]; 0.225 s-1 for chorismate (pH 8.3, 32°C, wild-type enzyme, anthranilate synthase alpha-subunit OASA2) [Kanno 2005]; 0.405 s-1 for chorismate (pH 8.3, 32°C, A369L/L530D mutant anthranilate synthase alpha-subunit OASA2) [Kanno 2005]; 0.49 s-1 for chorismate (pH 8.3, 32°C, Y367A/L530D mutant anthranilate synthase alpha-subunit OASA2) [Kanno 2005]; 0.573 s-1 for chorismate (pH 8.3, 32°C, S126F/L530D mutant anthranilate synthase alpha-subunit OASA2) [Kanno 2005]; 6.08 s-1 for chorismate (pH 8.3, 32°C, S126F/L530D mutant anthranilate synthase alpha-subunit OASA2) [Kanno 2005]
Source tissue in Oryza sativa: leaf [Kim 2005, Ishihara 2006, Hanafy 2006]; root [Kim 2005]; seedling [Dubouzet 2007, Ishihara 2006]
Variants in Oryza sativa: A369L (Trp-insensitive mutant of anthranilate synthase alpha-subunit OASA2) [Kanno 2005]; A380S (mutation of anthranilate synthase alpha-subunit OASA2 enhances catalytic activity) [Kanno 2005]; A532Y (mutation of anthranilate synthase alpha-subunit OASA2 abolishes activity) [Kanno 2005]; G518A (mutation of anthranilate synthase alpha-subunit OASA2 abolishes activity) [Kanno 2005]; G521A (Trp-insensitive mutant of anthranilate synthase alpha-subunit OASA2) [Kanno 2005]; G522A (increased sensitivity to Trp feedback inhibition of anthranilate synthase alpha-subunit OASA2 mutant) [Kanno 2005]; G522Y (increased sensitivity to Trp feedback inhibition of anthranilate synthase alpha-subunit OASA2 mutant) [Kanno 2005]; L520F (mutation of anthranilate synthase alpha-subunit OASA2 enhances catalytic activity) [Kanno 2005]; L530D (mutation of anthranilate synthase alpha-subunit OASA2 enhances catalytic activity) [Kanno 2005]; N351A (increased sensitivity to Trp feedback inhibition of anthranilate synthase alpha-subunit OASA2 mutant) [Kanno 2005]; N351D (mutation of anthranilate synthase alpha-subunit OASA2 enhances catalytic activity) [Kanno 2005]; N363A (mutation of anthranilate synthase alpha-subunit OASA2 abolishes activity) [Kanno 2005]; N363D (mutation of anthranilate synthase alpha-subunit OASA2 abolishes activity) [Kanno 2005]; P364A (mutation of anthranilate synthase alpha-subunit OASA2 abolishes activity) [Kanno 2005]; P364L (mutation of anthranilate synthase alpha-subunit OASA2 abolishes activity) [Kanno 2005]; P366A (mutation of anthranilate synthase alpha-subunit OASA2 abolishes activity) [Kanno 2005]; S126A (Trp-insensitive mutant of anthranilate synthase alpha-subunit OASA2) [Kanno 2005]; S356A (Trp-insensitive mutant of anthranilate synthase alpha-subunit OASA2) [Kanno 2005]; Y349A (mutation of anthranilate synthase alpha-subunit OASA2 enhances catalytic activity) [Kanno 2005]; Y349F (mutation of anthranilate synthase alpha-subunit OASA2 enhances catalytic activity) [Kanno 2005]; Y367A (Trp-insensitive mutant of anthranilate synthase alpha-subunit OASA2) [Kanno 2005]; Y367A/L530D (accumulation of free Trp in cells expressing the mutant OASA2 is 2.3fold of that of cells expressing wild-type D126F /L530D) [Kanno 2005]; Y516A (nonfunctional protein, anthranilate synthase alpha-subunit OASA2) [Kanno 2005]; tryptophan decarboxylase inactivity is a contributory factor for the accumulation of Trp in rice transgenics overexpressing the feedback-resistant anthranilate synthase alpha-subunit mutant OASA1D, high-Trp transgenic line overexpressing OASA1D line HW5 phenotype, overview. The calli expressing OsTDC and OASA1D reveal the accumulation of serotonin and serotonin-derived indole compounds (potentially pharmacoactive beta-carbolines), and of two epimers of 2-hydroxy-3-(3'-aminoethyl-5'-hydroxyindol-2'-yl)-3-indol-3'-yl-propyl beta-D-glucopyranoside not described previously. Metabolic profiles, overview [Dubouzet 2013]
Cloning in Oryza sativa: cDNA(OASA1D) and the promoter of the maize ubiquitin gene is subcloned into pYT8C-Hm to generate pUASA1D, which also contains hpt as a selectable marker gene. For potato transformation, the vector p35SASA1D is constructed from pIG121-Hm, which contains the selectable marker genes hpt and nptII controlled by the 35S promoter of cauliflower mosaic virus, by replacing the beta-glucuronidase gene with the OASA1D cDNA [Yamada 2004]; isolation of beta-subunit genes OASB1 and OASB2 and synthesis of each anthranilate synthase alpha-subunit (IASA1 and OASA2) and beta-subunit (OASB1 and OASB2) in wheat germ cell-free system [Kanno 2004]; expression in Saccharomyces cerevisiae [Kanno 2005]; expression of OASA1D/N323 in Solanum tuberosum induces a 2fold to 20fold increase in the amount of Trp [Matsuda 2005]; expressed in Arabidopsis thaliana [Ishihara 2006]; expressed in Vigna angularis [Hanafy 2006]; phylogenetic analysis, Agrobacterium-mediated co-overexpression of OsTDC, a putative tryptophan decarboxylase gene from rice, with OASA1D, the feedback-resistant anthranilate synthase alpha-subunit mutant in Oryza sativa calli, real-time quantitative reverse-transcription PCR expression analysis [Dubouzet 2013]
Application in Oryza sativa: molecular biology (use of the feedback-insensitive alpha-subunit OASA1D (N323D) of anthranilate synthase as a selectable marker for transformation of rice and potato, the selection system will prove applicable to a wide range of plant species and culture procedures) [Yamada 2004]; biotechnology (Oryza sativacalli overexpressing OASA1D:OASA1D is a system for the production of significant amounts of pharmacologically useful indole alkaloids in rice) [Dubouzet 2013]; synthesis (Oryza sativacalli overexpressing OASA1D:OASA1D is a system for the production of significant amounts of pharmacologically useful indole alkaloids in rice) [Dubouzet 2013]
Names used in Oryza sativa: OASA1D (feedback-insensitive alpha-subunit OASA1D (OASA1 with point mutation N323D)) [Yamada 2004]; anthranilate synthase alpha2 [Kim 2005]; OASA2 [Kim 2005]; OASA1 (alpha-subunit of anthranilate synthase) [Kanno 2004]; OASA2 (alpha-subunit of anthranilate synthase) [Kanno 2004]; OASA2 (anthranilate synthase alpha-subunit) [Kanno 2005]; OASA1D [Matsuda 2005]; OASA1D (gene for anthranilate synthase alpha-subunit) [Matsuda 2005]; OASA1D (anthranilate synthase alpha subunit) [Dubouzet 2007]; ASalpha [Ishihara 2006]; OASA [Ishihara 2006, Hanafy 2006]; ASA [Dubouzet 2013]

Protein in Salmonella enterica subsp. enterica serovar Typhimurium: studied in [Zalkin 1968, Zalkin 1973, Marcus 1974, Romero 1996, Morollo 1993, Caligiuri 1991, Morollo 2001, Ziebart 2010a, Ziebart 2010b, Plach 2015]; multifunctional anthranilate synthetase-anthranilate 5-phosphoribosylpyrophosphate phosphoribosyltransferase [Zalkin 1971]; multifunctional enzyme anthranilate synthase/N(5'-phosphoribosyl)anthranilate synthase (ec 4.1.3.27/ec 2.4.2.18, or ASI/ASII) [Tolbert 1999]; expression in Escherichia coli [Byrnes 2000]
Reaction and mechanism in Salmonella enterica subsp. enterica serovar Typhimurium: chorismate + L-glutamine = anthranilate + pyruvate + L-glutamate (trans-6-amino-5-[(2-carboxyethenyl)-oxy]-1,3-cyclohexadiene-1-carboxylic acid is an enzyme-bound inhibitor) [Morollo 1993]; chorismate + L-glutamine = anthranilate + pyruvate + L-glutamate (thermodynamics) [Byrnes 2000]
Natural substrates and products in Salmonella enterica subsp. enterica serovar Typhimurium: chorismate + L-glutamine -> anthranilate + pyruvate + L-glutamate [Plach 2015]
Substrates and products in Salmonella enterica subsp. enterica serovar Typhimurium: chorismate + L-Gln -> anthranilate + pyruvate + L-glutamate (component I is inactive with L-Gln) [Zalkin 1968]; chorismate + NH4+ -> ? (reaction is catalyzed by component I alone and in combination with component II) [Zalkin 1968]; chorismate + L-Gln -> anthranilate + pyruvate + L-glutamate [Zalkin 1971, Zalkin 1973, Marcus 1974, Romero 1996, Morollo 1993, Tolbert 1999, Caligiuri 1991]; chorismate + NH4+ -> ? [Zalkin 1971]; ASI, is encoded by the gene TrpE and catalyzes the formation of anthranilate from chorismate and NH4+ as an independent subunit and from chorismate and Gln, when complexed with ASII. ASII consists of a glutamine amidotransferase domain, TrpG, which enables the complex to utilize Gln as an NH4+ source and an N-(5'-phosphoribosyl)anthranilate synthase domain, which catalyzes the production of N-(5'-phosphoribosyl)anthranilate from anthranilate and (5-phosphoribosyl)anthranilate [Tolbert 1999]; chorismate + L-glutamine -> anthranilate + pyruvate + L-glutamate [Byrnes 2000, Ziebart 2010a, Ziebart 2010b]; chorismate + NH3 -> anthranilate + pyruvate + H2O [Ziebart 2010a]; does not possess chorismate mutase promiscuous activity [Ziebart 2010a]
Metals and ions in Salmonella enterica subsp. enterica serovar Typhimurium: Mg2+ (required) [Zalkin 1968, Romero 1996]; Mg2+ (reaction of component I with NH4+ as substrate) [Zalkin 1968]; Mg2+ [Ziebart 2010a, Ziebart 2010b]
Inhibitors (-) in Salmonella enterica subsp. enterica serovar Typhimurium: 2-oxoglutarate (reaction of component I with NH4+ as substrate) [Zalkin 1968]; Bromopyruvate (inactivation prevented by chorismate and Trp) [Zalkin 1968]; Diethylamine (reaction of component I with NH4+ as substrate) [Zalkin 1968]; Dimethylamine (reaction of component I with NH4+ as substrate) [Zalkin 1968]; Gln (reaction of component I with NH4+ as substrate) [Zalkin 1968]; Glu (reaction of component I with NH4+ as substrate) [Zalkin 1968]; L-Trp (competitive with chorismate, noncompetitive with NH4+, reaction of component I with NH4+ as substrate) [Zalkin 1968]; methylamine (reaction of component I with NH4+ as substrate) [Zalkin 1968]; N-Methylhydroxylamine (reaction of component I with NH4+ as substrate) [Zalkin 1968]; NEM (reaction of component I with NH4+ as substrate) [Zalkin 1968]; PCMB (reaction of component I with NH4+ as substrate) [Zalkin 1968]; pyruvate (competitive with respect to chorismate, noncompetitive with respect to NH4+, reaction of component I with NH4+ as substrate) [Zalkin 1968]; trimethylamine (reaction of component I with NH4+ as substrate) [Zalkin 1968]; L-Trp [Zalkin 1971, Romero 1996, Morollo 1993]; L-Trp (binding of a single inhibitor molecule to one TrpE subunit of the TrpE2-TrpD2 complex is sufficient for the propagation of a conformational change that affects the active site of the companion subunit; feedback inhibition) [Caligiuri 1991]; (3-carbamoylphenoxy)acetic acid [Ziebart 2010b]; (3-[[(5S)-6-([2-[6-(3-amino-3-oxopropyl)dibenzo[b,d]furan-4-yl]ethyl]amino)-5-[[2-(4-nitrophenyl)propanoyl]amino]-6-oxohexyl]carbamoyl]phenoxy)acetic acid [Ziebart 2010b]; 2-(3-(-(S)-5-((S)-1-amino-3-(3-chlorophenyl)-1-oxopropan-2-ylamino)-4-(3-hydroxy-4-methyl-2-nitrobenzamido)-5-oxopentylcarbamoyl)-phenoxy)acetic acid [Ziebart 2010b]; 2-(3-(3-((R)-3-((S)-1-amino-3-(3-chlorophenyl)-1-oxopropan-2-ylamino)-2-(3-hydroxy-4-methyl-2-nitrobenzamido)-3-oxopropylthio) propylcarbamoyl)phenoxy)acetic acid [Ziebart 2010b]; 3-(carboxymethoxy)benzoic acid [Ziebart 2010b]; N-((S)-1-((S)-1-amino-3-(3-chlorophenyl)-1-oxopropan-2-ylamino)-1-oxopropan-2-yl)-3-hydroxy-4-methyl-2-nitrobenzamide [Ziebart 2010b]; N-((S)-6-amino-1-((S)-1-amino-3-(3-chlorophenyl)-1-oxopropan-2-ylamino)-1-oxohexan-2-yl)-3-hydroxy-4-methyl-2-nitrobenzamide [Ziebart 2010b]; N6-[3-(carboxymethoxy)benzoyl]-N2-(2,6-dimethoxybenzoyl)-L-lysyl-3-hydroxy-4-nitro-L-phenylalaninamide [Ziebart 2010b]; N6-[3-(carboxymethoxy)benzoyl]-N2-(3-hydroxy-4-methyl-2-nitrobenzoyl)-L-lysyl-3-chloro-L-phenylalaninamide [Ziebart 2010b]
Inhibitors (-) in Salmonella enterica subsp. enterica serovar Typhimurium: N6-[3-(carboxymethoxy)benzoyl]-N2-(3-hydroxy-4-methyl-2-nitrobenzoyl)-L-lysyl-4-cyano-L-phenylalaninamide [Ziebart 2010b]; [3-([(5S)-5-[[(3-benzoylpyridin-2-yl)carbonyl]amino]-6-[(1-carbamoylcyclohexyl)amino]-6-oxohexyl]carbamoyl)phenoxy]acetic acid [Ziebart 2010b]; [3-([(5S)-6-[(1-carbamoylcyclohexyl)amino]-5-[(3,5-dihydroxybenzoyl)amino]-6-oxohexyl]carbamoyl)phenoxy]acetic acid [Ziebart 2010b]; [3-([(5S)-6-[(4-carbamoyl-1,1-dioxidotetrahydro-2H-thiopyran-4-yl)amino]-6-oxo-5-[(4-phenoxybenzoyl)amino]hexyl]carbamoyl)phenoxy]acetic acid [Ziebart 2010b]
Ki in Salmonella enterica subsp. enterica serovar Typhimurium: 0.02 mM for N6-[3-(carboxymethoxy)benzoyl]-N2-(3-hydroxy-4-methyl-2-nitrobenzoyl)-L-lysyl-3-chloro-L-phenylalaninamide (inhibition with respect to chorismate binding, pH 7.8, 25°C) [Ziebart 2010b]; 0.028 mM for N6-[3-(carboxymethoxy)benzoyl]-N2-(3-hydroxy-4-methyl-2-nitrobenzoyl)-L-lysyl-4-cyano-L-phenylalaninamide (inhibition with respect to chorismate binding, pH 7.8, 25°C) [Ziebart 2010b]; 0.041 mM for 2-(3-(-(S)-5-((S)-1-amino-3-(3-chlorophenyl)-1-oxopropan-2-ylamino)-4-(3-hydroxy-4-methyl-2-nitrobenzamido)-5-oxopentylcarbamoyl)-phenoxy)acetic acid (inhibition with respect to chorismate binding, pH 7.8, 25°C) [Ziebart 2010b]; 0.054 mM for N6-[3-(carboxymethoxy)benzoyl]-N2-(3-hydroxy-4-methyl-2-nitrobenzoyl)-L-lysyl-3-chloro-L-phenylalaninamide (inhibitor binding to the enzyme-chorismate complex, pH 7.8, 25°C) [Ziebart 2010b]; 0.08 mM for N6-[3-(carboxymethoxy)benzoyl]-N2-(2,6-dimethoxybenzoyl)-L-lysyl-3-hydroxy-4-nitro-L-phenylalaninamide (inhibition with respect to chorismate binding, pH 7.8, 25°C) [Ziebart 2010b]; 0.081 mM for N6-[3-(carboxymethoxy)benzoyl]-N2-(3-hydroxy-4-methyl-2-nitrobenzoyl)-L-lysyl-4-cyano-L-phenylalaninamide (inhibitor binding to the enzyme-chorismate complex, pH 7.8, 25°C) [Ziebart 2010b]; 0.096 mM for 2-(3-(3-((R)-3-((S)-1-amino-3-(3-chlorophenyl)-1-oxopropan-2-ylamino)-2-(3-hydroxy-4-methyl-2-nitrobenzamido)-3-oxopropylthio) propylcarbamoyl)phenoxy)acetic acid (inhibition with respect to chorismate binding, pH 7.8, 25°C) [Ziebart 2010b]; 0.11 mM for N-((S)-6-amino-1-((S)-1-amino-3-(3-chlorophenyl)-1-oxopropan-2-ylamino)-1-oxohexan-2-yl)-3-hydroxy-4-methyl-2-nitrobenzamide (inhibition with respect to chorismate binding, pH 7.8, 25°C) [Ziebart 2010b]; 0.11 mM for (3-[[(5S)-6-([2-[6-(3-amino-3-oxopropyl)dibenzo[b,d]furan-4-yl]ethyl]amino)-5-[[2-(4-nitrophenyl)propanoyl]amino]-6-oxohexyl]carbamoyl]phenoxy)acetic acid (inhibitor binding to the enzyme-chorismate complex, pH 7.8, 25°C) [Ziebart 2010b]; 0.16 mM for [3-([(5S)-6-[(1-carbamoylcyclohexyl)amino]-5-[(3,5-dihydroxybenzoyl)amino]-6-oxohexyl]carbamoyl)phenoxy]acetic acid (inhibition with respect to chorismate binding, pH 7.8, 25°C) [Ziebart 2010b]; 0.2 mM for N-((S)-1-((S)-1-amino-3-(3-chlorophenyl)-1-oxopropan-2-ylamino)-1-oxopropan-2-yl)-3-hydroxy-4-methyl-2-nitrobenzamide (inhibition with respect to chorismate binding, pH 7.8, 25°C) [Ziebart 2010b]; 0.21 mM for 3-(carboxymethoxy)benzoic acid (inhibition with respect to chorismate binding, pH 7.8, 25°C) [Ziebart 2010b]

References:
[Zalkin 1968] Zalkin, H.; Kling, D. Anthranilate synthetase. Purification and properties of component I from Salmonella typhimurium (1968), Biochemistry, 7, 3566-3573.
[Robb 1971] Robb, F.; Hutchinson, M.A.; Belser, W.L. Anthranilate synthetase. Some physical and kinetic properties of the enzyme from Serratia marcescens (1971), J. Biol. Chem., 246, 6908-6912.
[Zalkin 1971] Zalkin, H.; Hwang, L.H. Anthranilate synthetase from Serratia marcescens (1971), J. Biol. Chem., 246, 6899-6907.
[Zalkin 1973] Zalkin, H. Anthranilate synthetase (1973), Adv. Enzymol. Relat. Areas Mol. Biol., 38, 1-39.
[Marcus 1974] Marcus, S.L. L-Tryptophan-agarose in the purification of an anthranilate synthetase complex (1974), Methods Enzymol., 34B, 389-394.
[Tso 1980] Tso, J.Y.; Hermodson, M.A.; Zalkin, H. Primary structure of Serratia marcescens anthranilate synthase component II (1980), J. Biol. Chem., 255, 1451-1457.
[Zalkin 1985] Zalkin, H. Anthranilate synthase (1985), Methods Enzymol., 113, 287-292.
[Romero 1996] Romero, R.M.; Roberts, M.F. Anthranilate synthase from Ailanthus altissima cells suspension cultures (1996), Phytochemistry, 41, 395-402.
[Morollo 1993] Morollo, A.A.; Bauerle, R. Characterization of composite aminodeoxyisochorismate synthase and aminodeoxyisochorismate lyase activities of anthranilate synthase (1993), Proc. Natl. Acad. Sci. USA, 90, 9983-9987.
[Tolbert 1999] Tolbert, W.D.; Chatterji, S.; Bauerle, R.; Kretsinger, R. Crystallization and preliminary crystallographic studies of the anthranilate synthase partial complex from Salmonella typhimurium (1999), Acta Crystallogr. Sect. D, 55, 305-306.
[Caligiuri 1991] Caligiuri, M.G.; Bauerle, R. Subunit communication in the anthranilate synthase complex from Salmonella typhimurium (1991), Science, 252, 1845-1848.
[Byrnes 2000] Byrnes, W.M.; Goldberg, R.N.; Holden, M.J.; Mayhew, M.P.; Tewari, Y.B. Thermodynamics of reactions catalyzed by anthranilate synthase (2000), Biophys. Chem., 84, 45-64.
[Morollo 2001] Morollo, A.A.; Eck, M.J. Structure of the cooperative allosteric anthranilate synthase from Salmonella typhimurium (2001), Nat. Struct. Biol., 8, 243-247.
[Spraggon 2001] Spraggon, G.; Kim, C.; Nguyen-Huu, X.; Yee, M.C.; Yanofsky, C.; Mills, S.E. The structures of anthranilate synthase of Serratia marcescens crystallized in the presence of (i) its substrates, chorismate and glutamine, and a product, glutamate, and (ii) its end-product inhibitor, L-tryptophan (2001), Proc. Natl. Acad. Sci. USA, 98, 6021-6026.
[Yamada 2004] Yamada, T.; Tozawa, Y.; Hasegawa, H.; Terakawa, T.; Ohkawa, Y.; Wakasa, K. Use of a feedback-insensitive ? subunit of anthranilate synthase as a selectable marker for transformation of rice and potato. (2004), Mol. Breed., 14, 363-373.
[Payne 2005] Payne, R.J.; Bulloch, E.M.; Abell, A.D.; Abell, C. Design and synthesis of aromatic inhibitors of anthranilate synthase (2005), Org. Biomol. Chem., 3, 3629-3635.
[Kim 2005] Kim, D.S.; Lee, I.S.; Jang, C.S.; Kang, S.Y.; Seo, Y.W. Characterization of the altered anthranilate synthase in 5-methyltryptophan-resistant rice mutants (2005), Plant Cell Rep., 24, 357-365.
[Kanno 2004] Kanno, T.; Kasai, K.; Ikejiri-Kanno, Y.; Wakasa, K.; Tozawa, Y. In vitro reconstitution of rice anthranilate synthase: distinct functional properties of the alpha subunits OASA1 and OASA2 (2004), Plant Mol. Biol., 54, 11-23.
[Kanno 2005] Kanno, T.; Komatsu, A.; Kasai, K.; Dubouzet, J.G.; Sakurai, M.; Ikejiri-Kanno, Y.; Wakasa, K.; Tozawa, Y. Structure-based in vitro engineering of the anthranilate synthase, a metabolic key enzyme in the plant tryptophan pathway (2005), Plant Physiol., 138, 2260-2268.
[Matsuda 2005] Matsuda, F.; Yamada, T.; Miyazawa, H.; Miyagawa, H.; Wakasa, K. Characterization of tryptophan-overproducing potato transgenic for a mutant rice anthranilate synthase alpha-subunit gene (OASA1D) (2005), Planta, 222, 535-545.
[Dubouzet 2007] Dubouzet, J.G.; Ishihara, A.; Matsuda, F.; Miyagawa, H.; Iwata, H.; Wakasa, K. Integrated metabolomic and transcriptomic analyses of high-tryptophan rice expressing a mutant anthranilate synthase alpha subunit (2007), J. Exp. Bot., 58, 3309-3321.
[Ishihara 2006] Ishihara, A.; Asada, Y.; Takahashi, Y.; Yabe, N.; Komeda, Y.; Nishioka, T.; Miyagawa, H.; Wakasa, K. Metabolic changes in Arabidopsis thaliana expressing the feedback-resistant anthranilate synthase alpha subunit gene OASA1D (2006), Phytochemistry, 67, 2349-2362.
[Hanafy 2006] Hanafy, M.S.; Rahman, S.M.; Khalafalla, M.M.; El-Shemy, H.A.; Nakamoto, Y.; Ishimoto, M.; Wakasa, K. Accumulation of free tryptophan in azuki bean (Vigna angularis) induced by expression of a gene (OASA1D) for a modified ?-subunit of rice anthranilate synthase (2006), Plant Sci., 171, 670-676.
[Ziebart 2010a] Ziebart, K.T.; Toney, M.D. Nucleophile specificity in anthranilate synthase, aminodeoxychorismate synthase, isochorismate synthase, and salicylate synthase (2010), Biochemistry, 49, 2851-2859.
[Ziebart 2010b] Ziebart, K.T.; Dixon, S.M.; Avila, B.; El-Badri, M.H.; Guggenheim, K.G.; Kurth, M.J.; Toney, M.D. Targeting multiple chorismate-utilizing enzymes with a single inhibitor: validation of a three-stage design (2010), J. Med. Chem., 53, 3718-3729.
[Payne 2010] Payne, R.J.; Bulloch, E.M.; Kerbarh, O.; Abell, C. Inhibition of chorismate-utilising enzymes by 2-amino-4-carboxypyridine and 4-carboxypyridone and 5-carboxypyridone analogues (2010), Org. Biomol. Chem., 8, 3534-3542.
[Dubouzet 2013] Dubouzet, J.G.; Matsuda, F.; Ishihara, A.; Miyagawa, H.; Wakasa, K. Production of indole alkaloids by metabolic engineering of the tryptophan pathway in rice (2013), Plant Biotechnol. J., 11, 1103-1111.
[Plach 2015] Plach, M.G.; Loeffler, P.; Merkl, R.; Sterner, R. Conversion of anthranilate synthase into isochorismate synthase implications for the evolution of chorismate-utilizing enzymes (2015), Angew. Chem. Int. Ed. Engl., 54, 11270-11274 .
[Svarcova 2015] Svarcova, M.; Kratky, M.; Vinsova, J. Investigation of potential inhibitors of chorismate-utilizing enzymes (2015), Curr. Med. Chem., 22, 1383-1399 .
[Srivastava 2017] Srivastava, A.; Sinha, S. Uncoupling of an ammonia channel as a mechanism of allosteric inhibition in anthranilate synthase of Serratia marcescens dynamic and graph theoretical analysis (2017), Mol. Biosyst., 13, 142-155 .